asparagine synthetase II (Asparagine synthetase [glutamine-hydrolyzing] 1, ASN1, UniProt P49089)

Organism: Saccharomyces cerevisiae S288C
EC: 6.3.5.4
Copies in the complex: 2

Reactions catalysed:
Adenosine triphosphate + L-Aspartic acid + L-Glutamine + Water => Adenosine monophosphate + Pyrophosphate + L-Asparagine + L-Glutamic acid